Mercuric Chloride
Fundulus heteroclitus, Comparative Toxicogenomics Database, MeSH D008627

Interactions in context:
- Mercuric Chloride inhibits the reaction [MIP protein results in increased transport of Water] (PMID 11705786)

Effects on cell and tissue processes:
- Mercuric Chloride results in decreased water transport, in Cells, Cultured (PMID 11705786)
